Pathway: adenosylcobalamin biosynthesis
Organism: Ruminiclostridium josui (Clostridium josui)

Class: Cofactor biosynthesis

Sub-pathway: precorrin-2 from uroporphyrinogen III
Step 1 of 1: Porphyrin biosynthesis protein HemD, gene hemD, UniProt Q59294, EC 2.1.1.107, 4.2.1.75
  uroporphyrinogen III + 2 S-adenosyl-L-methionine = precorrin-2 + 2 S-adenosyl-L-homocysteine + H(+) [RHEA:32459]
  hydroxymethylbilane = uroporphyrinogen III + H2O [RHEA:18965]
  Function: May catalyze sequential reactions to synthesize uroporphyrinogen III from hydroxymethylbilane (HMB) and then precorrin-2, which are intermediate compounds in both vitamin B12 and siroheme biosyntheses.

Sub-pathway: sirohydrochlorin from precorrin-2
Step 1 of 1: Probable multifunctional siroheme biosynthesis protein HemA, gene hemA, UniProt Q59292, EC 1.2.1.70, 1.3.1.76, 4.99.1.4
  (S)-4-amino-5-oxopentanoate + tRNA(Glu) + NADP(+) = L-glutamyl-tRNA(Glu) + NADPH + H(+) [RHEA:12344]
  precorrin-2 + NAD(+) = sirohydrochlorin + NADH + 2 H(+) [RHEA:15613]
  siroheme + 2 H(+) = sirohydrochlorin + Fe(2+) [RHEA:24360]
  Function: Multifunctional enzyme that catalyzes the NADPH-dependent reduction of glutamyl-tRNA(Glu) to glutamate 1-semialdehyde (GSA), the NAD-dependent ring dehydrogenation of precorrin-2 to sirohydrochlorin and finally, the ferrochelation of sirohydrochlorin to yield siroheme.
